Relations of Homo sapiens TMEM45A in Comparative Toxicogenomics Database, through Pathway Commons
Gene-to-gene relations here were derived automatically, often by joining two papers through a shared chemical. They need not mean that one gene acts on the other.

TMEM45A has its expression controlled by NOG [PMID 27188386]; TGFB1 [PMID 30165855].
TMEM45A is affected by 17beta-estradiol [PMID 19484750, 19619570, 30165855]; 2,3,7,8-tetrachlorodibenzodioxine [PMID 19619570]; 2-methylcholine [PMID 21179406]; Arsenic [PMID 32525701, 35994080]; BKM120 [PMID 36139627]; N(alpha)-methyl-L-tryptophan [PMID 31054353]; Tungsten carbide [PMID 18078969]; aflatoxin B1 [PMID 27153756]; all-trans-retinoic acid [PMID 20488242, 21934132]; amphotericin B [PMID 28534445]; aristolochic acid A [PMID 33212167]; benzo[a]pyrene [PMID 21632981, 27901495, 30157460]; bisphenol A [PMID 30903817]; cadmium dichloride [PMID 25596134]; cisplatin [PMID 25596134, 27392435]; cobalt atom [PMID 18078969]; cobalt dichloride [PMID 22202117]; copper(II) sulfate [PMID 19549813]; cyclosporin A [PMID 20106945, 25562108]; cytarabine [PMID 21198554]; dioxygen [PMID 20042640, 20880076, 24236059, 24403227, 25596134, 26516004 and 1 more]; dorsomorphin [PMID 27188386]; doxorubicin [PMID 29803840]; hydrogen peroxide [PMID 20044591]; lucanthone [PMID 21148553].
TMEM45A is affected by methylmercury chloride [PMID 23179753, 27188386, 28001369]; nickel dichloride [PMID 21455298]; nickel sulfate [PMID 22714537]; niclosamide [PMID 36318118]; paracetamol [PMID 17562736, 21420995]; phenobarbital [PMID 19159669]; phenylmercury acetate [PMID 26272509, 27188386]; potassium chromate [PMID 22714537]; progesterone [PMID 21540246]; quercetin [PMID 19729006, 21632981]; sodium arsenite [PMID 34032870]; sotorasib [PMID 36139627]; trametinib [PMID 36139627]; trichostatin A [PMID 24935251]; tris(2-butoxyethyl) phosphate [PMID 29024780]; urethane [PMID 28818685]; valproic acid [PMID 23179753, 25979313, 29154799]; zinc dichloride [PMID 22202117].